A compound

Properties
  Formula: C10H7NO3
  Exact mass: 189.0426
  Mol weight: 189.1675

This compound is 3-Hydroxyquinaldic acid.
KEGG compound C18621

Cross-references
  PubChem: 124489295
  PDB-CCD: HQU[PDBj]
